# HRES1
Organism: Homo sapiens
Identifier: P13985
Protein name: Putative HTLV-1-related endogenous sequence

Regulation collected from pathway and interaction resources:
FOXP3 (Forkhead box protein P3) regulates transcription of HRES1 [HTRIdb; PMID 20554955]